Automatic matches of the figure's words to Homo sapiens gene names (unchecked): DPH5, DPH2, DPH3, DPH1

Caption: Proposed diphthamide biosynthesis pathway. The diphthamide residue is the target of bacterial ADP-ribosyltransferases, such as diphtheria toxin and Pseudomonas exotoxin A. The ADP-ribosylation of diphthamide by these toxins leads to inhibition of protein synthesis in the eukaryotic host cells.
Paper: Reconstitution of Diphthine Synthase Activity In Vitro. Xuling Zhu, et al. Biochemistry. ;49(44):9649-9657. PMC3049195, F1
Pathway figure: Proposed diphthamide biosynthesis pathway
